RBP2 (retinol binding protein 2, cellular)
Signalling relations curated in SPIKE. Organism: Homo sapiens.

- Interacts with: RARA (IP) [PMID 16713569]